Pathway figure: Progesterone and FOXO1 signaling
Paper: Progesterone and FOXO1 signaling. Jan J. Brosens, et al. Cell Cycle. 2013 Jun 1;12(11):1660-1660. PMC3713121, F1
Possible Homo sapiens genes, matched automatically to the figure's text: FOXO1, CDKN1B, CDKN1A

Caption: Figure 1. Progestin-dependent activation of the senescence pathway. Cancer cells have increased capacity to proliferate. Cellular senescence can be triggered by various insults. Progesterone promote ovarian cancer cells to enter senescence through activation of the progesterone receptor (PR), which cooperates with FOXO1 to induce expression of senescence-associated cell cycle inhibitors, including FOXO1, p15INK4b, p16INK4a, p21Cip1 and p27Kip1.
